MNXR158726: Acyl Coenzyme A:Cholesterol O-Acyltransferase

Reaction: Cholesterol-Ester-7-Hexa (MNXM1092251) + CoA (MNXM727276) = (7Z)-hexadecenoyl-CoA (MNXM1101255) + cholesterol (MNXM726122)
Not balanced or not checked.
Compounds:
- Cholesterol-Ester-7-Hexa (MNXM1092251; biggM:M01477)
- CoA (MNXM727276; chebi:57287), C21H32N7O16P3S, charge -4, SMILES CC(C)(COP(=O)([O-])OP(=O)([O-])OC[C@H]1O[C@@H](N2C=NC3=C2N=CN=C3N)[C@H](O)[C@@H]1OP(=O)([O-])[O-])[C@@H](O)C(=O)NCCC(=O)NCCS
- (7Z)-hexadecenoyl-CoA (MNXM1101255; chebi:87698), C37H60N7O17P3S, charge -4, SMILES CCCCCCCC/C=C\CCCCCC(=O)SCCNC(=O)CCNC(=O)[C@H](O)C(C)(C)COP(=O)([O-])OP(=O)([O-])OC[C@H]1O[C@@H](N2C=NC3=C2N=CN=C3N)[C@H](O)[C@@H]1OP(=O)([O-])[O-]
- cholesterol (MNXM726122; chebi:16113), C27H46O, charge 0, SMILES CC(C)CCC[C@@H](C)[C@H]1CC[C@H]2[C@@H]3CC=C4C[C@@H](O)CC[C@]4(C)[C@H]3CC[C@]12C

The same reaction in each source database:
- BiGG HMR_3633 (Acyl Coenzyme A:Cholesterol O-Acyltransferase): Coenzyme A + Cholesterol-Ester-7-Hexa = Chsterol c + 7Z-Hexadecenoyl Coenzyme A
